Organism: Homo sapiens
Category: Drug Action

Compounds and other labels in the diagram:
Maraviroc

Pathway: Maraviroc Drug Metabolism Action Pathway (PW145586)